TGFB signaling in the tumor metabolic microenvironment and targeted therapies
TGF-β signaling in the tumor metabolic microenvironment and targeted therapies. Xueke Shi, et al. J Hematol Oncol. 2022;15:135. PMC9482317, F3

TGF-β-dependent metabolism reprogramming of cancer cells. 1. For glucose metabolism, TGF-β signaling can: a. enhance glycolysis by directly increasing the glycolytic enzyme expression of PKM2 and LDH, and indirectly elevate the PFKFB3, which augments the expression of PFK1, one of the glycolytic enzymes; b. TCA cycle enzyme SDH mutation leads to TGF-β-induced EMT; c. augment PPP by increasing G6PD, the first key enzyme of PPP; and d. promote glycogen synthesis by boosting GYS1 expression via inhibiting GSK-3 that deactivates GYS1. 2. For cholesterol metabolism, a. cholesterol-enriched subdomain-mediated TGF-β receptor endocytosis can: destruct TGF-β receptors that abrogate TGF-β signaling initiation; b. cholesterol synthesis enzyme NSDHL can inhibit TGF-β1 production and attenuate TGF-β signaling; c. NSDHL also prevents TGF-βRII endocytosis and then facilitates TGF-β signaling; and d. TGF-β signaling can decrease cholesterol synthesis by inactivating SREBF2, a cholesterol synthesis promoter. 3. For fatty acid metabolism, a. canonical (p-SMAD2) and non-canonical (p-AMPK) TGF-β signaling accelerates FAO; b. TGF-β1 can increase FASN expression, thus allowing fatty acid synthesis and accumulation in cancer cells; conversely, FASN enhances TGF-β1 production. Moreover, non-canonical (p-AMPK) signaling decreases FASN; c. TGF-β2 releasement by the acidic TMME enables more fatty acid entry into cancer cells and forms LD for lipid storage used by FAO. 4. For amino acid metabolism, TGF-β signaling can: a. increase Asp, Glu, and Lys, while decrease Ala, Asn, Gln, etc.; b. bolster glutamine’s entry into cancer cells by elevating SLC7A5, and enhance glutamine’s catalyzation into glutamate via increasing GLS1, and glutamate can flow into TCA cycle. Green highlighted items mean TGF-β signaling positively regulates them, or they are positively regulated by TGF-β signaling. Red vice versa. And these green and red ones are potentially TGF-β-dependent metabolic targets in cancer. HK2: Hexokinase 2; G6P: glucose 6-phosphate; F6P: fructose 6-phosphate; PFK1: phosphofructokinase 1; PFKFB3: 6-phosphofructo-2-kinase/fructose-2,6-biphosphatase 3; PPP: pentose phosphate pathway; Acetyl-CoA: acetyl coenzyme A; GYS1: glycogen synthase 1; GSK-3: glycogen synthase kinase 3; F-1,6-P: fructose-1,6-bisphosphate; G3P: glyceraldehyde 3-phosphate; PEP: phosphoenolpyruvate; PKM2: pyruvate kinase M2; LDH: Lactate dehydrogenase; SREBF2: sterol regulatory element-binding transcription factor 2; FASN: fatty acid synthase; FAO: fatty acid oxidation; LD: lipid droplet. ASP: aspartic acid; Glu: glutamic acid; Lys: lysine; Ala: alanine; Asn: asparagine; Gln: glutamine; Gly: glycine; His: histidine; Ile: isoleucine; Leu: leucine; Phe: phenylalanine; Pro: proline; Thr: threonine; Tyr: tyrosine. SLC7A5: glutamine transporter solute carrier family 7 member 5; and GLS1: glutaminase 1

Automatic matches of the figure's words to Homo sapiens gene names (unchecked): TGFBR3, TKT, G6PD, TGFB1, FASN, SMAD2, CD36, NSDHL, ZEB1, SREBF2, SLC7A5
Automatic matches of the figure's words to Mus musculus gene names (unchecked): Tgfbr3, Tkt, Tgfb1, Fasn, Smad2, Cd36, tb, Nsdhl, Zeb1, Srebf2, Slc7a5
